# AT4G29540, probable acyl-[acyl-carrier-protein]--UDP-N-acetylglucosamine O-acyltransferase (Arabidopsis thaliana)

Lipid-related gene in the LIPID MAPS Proteome Database (LMP010950). Gene ID 829075. UniProt Q9SU91.

Synonyms: T16L4.50; T16L4_50
Alternate names: probable acyl-[acyl-carrier-protein]--UDP-N-acetylglucosamine O-acyltransferase
EC Number: 2.3.1.129
Catalytic Activity: (R)-3-hydroxytetradecanoyl-[acyl-carrier- protein] + UDP-N-acetyl-alpha-D-glucosamine = [acyl-carrier- protein] + UDP-3-O-(3-hydroxytetradecanoyl)-N-acetyl-alpha-D- glucosamine. {ECO:0000269 PubMed:22545860}.
Disruption Phenotype: No visible phenotype under normal growth conditions, but plants lacking LPXA accumulate very low levels of 2,3-diacylglucosamine-1-phosphate. {ECO:0000269 PubMed:21709257}.
Function: Involved in the biosynthesis of lipid A, a phosphorylated glycolipid that in bacteria anchors the lipopolysaccharide to the outer membrane of the cell. Lipid A-like molecules in plants may serve as structural components of the outer membranes of mitochondria and/or chloroplasts, or may be involved in signal transduction or plant defense responses (Potential). {ECO:0000305}.
Pathway: Glycolipid biosynthesis; lipid IV(A) biosynthesis; lipid IV(A) from (3R)-3-hydroxytetradecanoyl-[acyl-carrier-protein] and UDP-N-acetyl-alpha-D-glucosamine: step 1/6. {ECO:0000269 PubMed:21709257}.
Similarity: Belongs to the transferase hexapeptide repeat family. LpxA subfamily. {ECO:0000305}.
Subcellular Location: Mitochondrion {ECO:0000269 PubMed:21709257}.
Subunit: Homotrimer. {ECO:0000269 PubMed:22545860}.
KEGG pathways: Metabolic pathways
BioCyc pathways: lipid IVA biosynthesis; superpathway of (KDO)2-lipid A biosynthesis
GO function: acyl-[acyl-carrier-protein]-UDP-N-acetylglucosamine O-acyltransferase activity (IDA)
GO process: lipid A biosynthetic process (IEA); lipid X metabolic process (IMP)
GO component: mitochondrion (IDA)
Domains: Bacterial transferase hexapeptide repeat; Trimeric LpxA-like; Udp N-acetylglucosamine O-acyltransferase, C-terminal